Organism: Homo sapiens
Source: CORUM
Cell line: Human dermal microvascular endothelial cells
Purification: pull down
Reference: PMID 15181153

Subunits (4):
- CSPG4 (chondroitin sulfate proteoglycan 4): Chondroitin sulfate proteoglycan 4
- ITGA3 (integrin subunit alpha 3): Integrin alpha-3
- ITGB1 (integrin subunit beta 1): Integrin beta-1
- LGALS3 (galectin 3): Galectin-3

Complex: NG2-galectin-3-alpha3beta1-integrin complex
Synonyms: CSPG4-LGALS3-ITGA3-ITGB1 complex
Functions: regulation of angiogenesis
